MNXR122482: chlorophyllide a 3(1)-hydratase

Reaction: chlorophyllide a (MNXM735407) + H2O (WATER) = 3-devinyl-3-(1-hydroxyethyl)chlorophyllide a (MNXM739421)
Mass and charge balanced.
Compounds:
- chlorophyllide a (MNXM735407; metacycM:CHLOROPHYLLIDE-A), C35H32MgN4O5, charge -2, SMILES C=CC1=C2C=C3C(C)=C(CC)C4=N3~[Mg]35N2C(=C1C)C=C1[C@@H](C)[C@H](CCC(=O)[O-])C(=N1~3)C1=C2C(=C(C)C(=C4)N25)C(=O)[C-]1C(=O)OC
- H2O (WATER; mnx:WATER), H2O, charge 0, SMILES [H]O[H]
- 3-devinyl-3-(1-hydroxyethyl)chlorophyllide a (MNXM739421; metacycM:CPD-9064), C35H34MgN4O6, charge -2, SMILES CCC1=C(C)C2=CC3=C(C(C)O)C(C)=C4C=C5[C@@H](C)[C@H](CCC(=O)[O-])C6=N5~[Mg]5(N43)N3C(=CC1=N2~5)C(C)=C1C(=O)[C-](C(=O)OC)C6=C13
EC numbers: 4.2.1.165 (chlorophyllide a 3(1)-hydratase)

The same reaction in each source database:
- MetaCyc RXN-8785: 3-devinyl-3-(1-hydroxyethyl)chlorophyllide a <= chlorophyllide a + H2O
